enviPath rule Iminodisuccinate derivative > Aspartate derivative + Fumarate derivative: [H][#6:3](-[#6:2](-[#7:1]([H])-[#6:7](-[#6:9]-[#6:14](-[#8:17])=[O:18])-[#6:8](-[#8:10])=[O:11])-[#6:5](-[#8:12])=[O:13])-[#6:6](-[#8:15])=[O:16]>>[#7:1]([H])([H])-[#6:7](-[#6:9]-[#6:14](-[#8:17])=[O:18])-[#6:8](-[#8:10])=[O:11].[#8:12]-[#6:5](=[O:13])\[#6:2]=[#6:3]\[#6:6](-[#8:15])=[O:16]

[H][#6:3](-[#6:2](-[#7:1]([H])-[#6:7](-[#6:9]-[#6:14](-[#8:17])=[O:18])-[#6:8](-[#8:10])=[O:11])-[#6:5](-[#8:12])=[O:13])-[#6:6](-[#8:15])=[O:16]
[#7:1]([H])([H])-[#6:7](-[#6:9]-[#6:14](-[#8:17])=[O:18])-[#6:8](-[#8:10])=[O:11].[#8:12]-[#6:5](=[O:13])\[#6:2]=[#6:3]\[#6:6](-[#8:15])=[O:16]